# Cd63
Organism: Mus musculus
Protein name: CD63 antigen

Ligands in cell-cell communication lists:
1. Timp1 (Metalloproteinase inhibitor 1): listed by Baccin 2020, Cain 2020, CellTalkDB, ConnectomeDB2025, LIANA mouse consensus, OmniPath ligrecextra, Skelly 2018; inferred from the human pair; Cytokine; ecm ligand; curators' verdict: correct; PMID 32034211, 26001794, 16917503, 28030805, 29523123
2. Amelx (Amelogenin, X isoform): listed by CellTalkDB, ConnectomeDB2025, LIANA mouse consensus; inferred from the human pair; PMID 17708745
3. Ambn (Ameloblastin): listed by ConnectomeDB2025, LIANA mouse consensus; inferred from the human pair; PMID 17708745, 21149578
4. Enam (Enamelin): listed by ConnectomeDB2025, LIANA mouse consensus; inferred from the human pair; PMID 17708745